MNXR95369: Acyl CoA oxidase hexacanoyl CoA peroxisomal

Reaction: hexacosanoyl-CoA + O2 = Trans Hexacos 2 enoyl CoA + H2O2
Not balanced or not checked.

The same reaction in each source database:
- BiGG ACOAO9p (Acyl CoA oxidase hexacanoyl CoA peroxisomal): Hydrogen peroxide + Trans Hexacos 2 enoyl CoA C47H80N7O17P3S = Hexacosanoyl CoA  n C260CoA  C47H82N7O17P3S + O2 O2
